A drug

[Properties]
* Formula: C19H23N3OS
* Exact mass: 341.1562
* Mol weight: 341.47

[Efficacy]
* Anti-ulcerative, Proton pump inhibitor

[Targets]
* ATP4

[Pathways of the targets]
* Collecting duct acid secretion (hsa04966)
* Gastric acid secretion (hsa04971)

[Class]
* Gastrointestinal agent
* DG01975  Agents for peptic ulcer
* DG01646  Proton pump inhibitor (PPI)

Name of this drug: Leminoprazole (INN)
KEGG drug D05906

[Classification]
* Drug groups > Gastrointestinal agent > DG01975  Agents for peptic ulcer > DG01646  Proton pump inhibitor (PPI)
* Target-based classification of drugs > Enzymes > Hydrolases (EC3) > ATPase > ATP4

[Comment]
* Benzimidazole derivative

[Cross-references]
* CAS: 104340-86-5
* PubChem: 17398310
* LigandBox: D05906
* J-GLOBAL: J386.736F
